Organism: Plasmodium falciparum 3D7
Source: Malaria Parasite Metabolic Pathways (MPMP)

Roles in the map and the genes that fill them:
- PF3D7_0920800: inosine-5'-monophosphate dehydrogenase
- PF3D7_1008700: tubulin beta chain
- PF3D7_1029600: adenosine deaminase
- PF3D7_1037300: ADP, ATP carrier protein 1, aac1
- PF3D7_1405600: ribonucleoside-diphosphate reductase small chain, putative
- PF3D7_1014400: MO15-related protein kinase
- PF3D7_1433500
- PF3D7_0925700: histone deacetylase 1
- PF3D7_1015800: ribonucleoside-diphosphate reductase small chain, putative
- PF3D7_1008000: histone deacetylase 2
- PF3D7_1436600: cGMP-dependent protein kinase
- PF3D7_1311800: M1-family alanyl aminopeptidase
- PF3D7_1247400
- PF3D7_1414400: serine/threonine protein phosphatase PP1
- PF3D7_1247800: dipeptidyl aminopeptidase 2
- PF3D7_1450900: acetyl-CoA acetyltransferase, putative
- PF3D7_1470500: cgmp-specific 3',5'-cyclic phosphodiesterase delta, putative
- PF3D7_1426500: ABC transporter G family member 2
- PF3D7_1423600: calcium-dependent protein kinase, putative
- PF3D7_1138400: guanylyl cyclase alfa Gca
- PF3D7_0209600
- PF3D7_1440200: stromal-processing peptidase, putative
- PF3D7_0322300: diacylglycerol O-acyltransferase
- PF3D7_1360500: guanylyl cyclase beta
- PF3D7_1458000: cysteine proteinase falcipain 1
- PF3D7_0923200: nitric oxide synthase, putative
- PF3D7_1027700: centrin-3
- PF3D7_1209500: cGMP-specific 3',5'-cyclic phosphodiesterase alpha
- PF3D7_1440300: delta-aminolevulinic acid dehydratase porphobilinogen synthase, HemB
- PF3D7_0608800: ornithine aminotransferase
- PF3D7_1002400: transformer-2 protein homolog beta, putative
- PF3D7_1321500
- PF3D7_0708800
- PF3D7_1364900

This is the pathway Approved drugs with anti-malarial activity and their possible targets

Category: Drug > Mode of action
